Mycinamicin IV
KEGG compound C18846

[Properties]
- Formula: C37H61NO11
- Exact mass: 695.4245
- Mol weight: 695.88

[Reactions]
- Mycinamicin III + S-Adenosyl-L-methionine <=> Mycinamicin IV + S-Adenosyl-L-homocysteine (R09823, EC 2.1.1.237)
- Mycinamicin IV + NADPH + Oxygen + H+ <=> Mycinamicin V + NADP+ + H2O (R10877, EC 1.14.13.-)
- Mycinamicin IV + NADPH + Oxygen + H+ <=> Mycinamicin I + NADP+ + H2O (R10879, EC 1.14.13.-)

[Pathways]
- Biosynthesis of 12-, 14- and 16-membered macrolides (map00522)
- Metabolic pathways (map01100)
- Biosynthesis of secondary metabolites (map01110)

[Modules]
- Mycinamicin biosynthesis, malonyl-CoA + methylmalonyl-CoA => protomycinolide IV => mycinamicin II (M00934)

[Classification]
- Lipids > PK  Polyketides > PK04 Macrolides and lactone polyketides

[Cross-references]
- CAS: 73684-71-6
- PubChem: 135626100
- KNApSAcK: C00018284
- PDB-CCD: MIV[PDBj]
